Possible Homo sapiens genes, matched automatically to the figure's text: CD14, MYD88, TOLLIP, IRAK4, IRAK1, TRAF6, REL

Caption: Simplified cartoon diagram depicting the high-level interactions between the TLR or IL-1R superfamily of receptors, the co-receptors and adaptor proteins, and the protein kinases within the NF-κB canonical signalling pathway. Diagram developed from findings of [–].
Paper: Statistical Techniques Complement UML When Developing Domain Models of Complex Dynamical Biosystems. Richard A. Williams, et al. PLoS One. 2016;11(8):e0160834. PMC5003378, Fig 9
Pathway figure: Statistical Techniques Complement UML When Developing Domain Models of Complex Dynamical Biosystems
